Kinetic measurements of one enzymatic reaction
Escherichia coli: 3-methyl-2-oxobutanoate hydroxymethyltransferase (EC 2.1.2.11), panB (P31057). Source: Ketopantoate hydroxymethyltransferase. II. Physical, catalytic, and regulatory properties (PMID 6463).
  - forward direction; rate law Hill Cooperativity; pH 6.8, 37 °C; Km(Tetrahydrofolyl-[Glu](2)) 0.00025 M, concentration(2-Dehydropantoate) 0.007 M, Vmax 0.0001117 mol s^-1 g^-1, S_half(Tetrahydrofolyl-[Glu](2)) 0.0002 M

Reaction: 2-Dehydropantoate + Tetrahydrofolyl-[Glu](2) <-> H2O + alpha-Ketovaline + 5,10-Methylenetetrahydrofolyl-[Glu](2) (SABIO-RK)